4-(5-benzo(1,3)dioxol-5-yl-4-pyridin-2-yl-1H-imidazol-2-yl)benzamide (part 90 of 119)
Homo sapiens, Comparative Toxicogenomics Database, MeSH C459179

- [NOG protein co-treated with Phenylmercuric Acetate co-treated with dorsomorphin co-treated with 4-(5-benzo(1,3)dioxol-5-yl-4-pyridin-2-yl-1H-imidazol-2-yl)benzamide] results in decreased expression of RIMS3 mRNA (PMID 27188386)
- [NOG protein co-treated with Phenylmercuric Acetate co-treated with dorsomorphin co-treated with 4-(5-benzo(1,3)dioxol-5-yl-4-pyridin-2-yl-1H-imidazol-2-yl)benzamide] results in decreased expression of RIMS4 mRNA (PMID 27188386)
- [NOG protein co-treated with Phenylmercuric Acetate co-treated with dorsomorphin co-treated with 4-(5-benzo(1,3)dioxol-5-yl-4-pyridin-2-yl-1H-imidazol-2-yl)benzamide] results in decreased expression of RIPPLY3 mRNA (PMID 27188386)
- [NOG protein co-treated with Phenylmercuric Acetate co-treated with dorsomorphin co-treated with 4-(5-benzo(1,3)dioxol-5-yl-4-pyridin-2-yl-1H-imidazol-2-yl)benzamide] results in decreased expression of RMI2 mRNA (PMID 27188386)
- [NOG protein co-treated with Phenylmercuric Acetate co-treated with dorsomorphin co-treated with 4-(5-benzo(1,3)dioxol-5-yl-4-pyridin-2-yl-1H-imidazol-2-yl)benzamide] results in decreased expression of RMP64 mRNA (PMID 27188386)
- [NOG protein co-treated with Phenylmercuric Acetate co-treated with dorsomorphin co-treated with 4-(5-benzo(1,3)dioxol-5-yl-4-pyridin-2-yl-1H-imidazol-2-yl)benzamide] results in decreased expression of RMST mRNA (PMID 27188386)
- [NOG protein co-treated with Phenylmercuric Acetate co-treated with dorsomorphin co-treated with 4-(5-benzo(1,3)dioxol-5-yl-4-pyridin-2-yl-1H-imidazol-2-yl)benzamide] results in decreased expression of RNASEH1 mRNA (PMID 27188386)
- [NOG protein co-treated with Phenylmercuric Acetate co-treated with dorsomorphin co-treated with 4-(5-benzo(1,3)dioxol-5-yl-4-pyridin-2-yl-1H-imidazol-2-yl)benzamide] results in decreased expression of RNASEH2B mRNA (PMID 27188386)
- [NOG protein co-treated with Phenylmercuric Acetate co-treated with dorsomorphin co-treated with 4-(5-benzo(1,3)dioxol-5-yl-4-pyridin-2-yl-1H-imidazol-2-yl)benzamide] results in decreased expression of RND2 mRNA (PMID 27188386)
- [NOG protein co-treated with Phenylmercuric Acetate co-treated with dorsomorphin co-treated with 4-(5-benzo(1,3)dioxol-5-yl-4-pyridin-2-yl-1H-imidazol-2-yl)benzamide] results in decreased expression of RNF125 mRNA (PMID 27188386)
- [NOG protein co-treated with Phenylmercuric Acetate co-treated with dorsomorphin co-treated with 4-(5-benzo(1,3)dioxol-5-yl-4-pyridin-2-yl-1H-imidazol-2-yl)benzamide] results in decreased expression of RNF130 mRNA (PMID 27188386)
- [NOG protein co-treated with Phenylmercuric Acetate co-treated with dorsomorphin co-treated with 4-(5-benzo(1,3)dioxol-5-yl-4-pyridin-2-yl-1H-imidazol-2-yl)benzamide] results in decreased expression of RNF135 mRNA (PMID 27188386)
- [NOG protein co-treated with Phenylmercuric Acetate co-treated with dorsomorphin co-treated with 4-(5-benzo(1,3)dioxol-5-yl-4-pyridin-2-yl-1H-imidazol-2-yl)benzamide] results in decreased expression of RNF157 mRNA (PMID 27188386)
- [NOG protein co-treated with Phenylmercuric Acetate co-treated with dorsomorphin co-treated with 4-(5-benzo(1,3)dioxol-5-yl-4-pyridin-2-yl-1H-imidazol-2-yl)benzamide] results in decreased expression of RNF175 mRNA (PMID 27188386)
- [NOG protein co-treated with Phenylmercuric Acetate co-treated with dorsomorphin co-treated with 4-(5-benzo(1,3)dioxol-5-yl-4-pyridin-2-yl-1H-imidazol-2-yl)benzamide] results in decreased expression of RNF32-DT mRNA (PMID 27188386)
- [NOG protein co-treated with Phenylmercuric Acetate co-treated with dorsomorphin co-treated with 4-(5-benzo(1,3)dioxol-5-yl-4-pyridin-2-yl-1H-imidazol-2-yl)benzamide] results in decreased expression of ROBO1 mRNA (PMID 27188386)
- [NOG protein co-treated with Phenylmercuric Acetate co-treated with dorsomorphin co-treated with 4-(5-benzo(1,3)dioxol-5-yl-4-pyridin-2-yl-1H-imidazol-2-yl)benzamide] results in decreased expression of ROBO2 mRNA (PMID 27188386)
- [NOG protein co-treated with Phenylmercuric Acetate co-treated with dorsomorphin co-treated with 4-(5-benzo(1,3)dioxol-5-yl-4-pyridin-2-yl-1H-imidazol-2-yl)benzamide] results in decreased expression of ROBO3 mRNA (PMID 27188386)
- [NOG protein co-treated with Phenylmercuric Acetate co-treated with dorsomorphin co-treated with 4-(5-benzo(1,3)dioxol-5-yl-4-pyridin-2-yl-1H-imidazol-2-yl)benzamide] results in decreased expression of ROR1 mRNA (PMID 27188386)
- [NOG protein co-treated with Phenylmercuric Acetate co-treated with dorsomorphin co-treated with 4-(5-benzo(1,3)dioxol-5-yl-4-pyridin-2-yl-1H-imidazol-2-yl)benzamide] results in decreased expression of RORB mRNA (PMID 27188386)
- [NOG protein co-treated with Phenylmercuric Acetate co-treated with dorsomorphin co-treated with 4-(5-benzo(1,3)dioxol-5-yl-4-pyridin-2-yl-1H-imidazol-2-yl)benzamide] results in decreased expression of RPH3AL mRNA (PMID 27188386)
- [NOG protein co-treated with Phenylmercuric Acetate co-treated with dorsomorphin co-treated with 4-(5-benzo(1,3)dioxol-5-yl-4-pyridin-2-yl-1H-imidazol-2-yl)benzamide] results in decreased expression of RPL13A mRNA (PMID 27188386)
- [NOG protein co-treated with Phenylmercuric Acetate co-treated with dorsomorphin co-treated with 4-(5-benzo(1,3)dioxol-5-yl-4-pyridin-2-yl-1H-imidazol-2-yl)benzamide] results in decreased expression of RPL22 mRNA (PMID 27188386)
- [NOG protein co-treated with Phenylmercuric Acetate co-treated with dorsomorphin co-treated with 4-(5-benzo(1,3)dioxol-5-yl-4-pyridin-2-yl-1H-imidazol-2-yl)benzamide] results in decreased expression of RPL31 mRNA (PMID 27188386)
- [NOG protein co-treated with Phenylmercuric Acetate co-treated with dorsomorphin co-treated with 4-(5-benzo(1,3)dioxol-5-yl-4-pyridin-2-yl-1H-imidazol-2-yl)benzamide] results in decreased expression of RPL37 mRNA (PMID 27188386)
- [NOG protein co-treated with Phenylmercuric Acetate co-treated with dorsomorphin co-treated with 4-(5-benzo(1,3)dioxol-5-yl-4-pyridin-2-yl-1H-imidazol-2-yl)benzamide] results in decreased expression of RPP25 mRNA (PMID 27188386)
- [NOG protein co-treated with Phenylmercuric Acetate co-treated with dorsomorphin co-treated with 4-(5-benzo(1,3)dioxol-5-yl-4-pyridin-2-yl-1H-imidazol-2-yl)benzamide] results in decreased expression of RPRD1A mRNA (PMID 27188386)
- [NOG protein co-treated with Phenylmercuric Acetate co-treated with dorsomorphin co-treated with 4-(5-benzo(1,3)dioxol-5-yl-4-pyridin-2-yl-1H-imidazol-2-yl)benzamide] results in decreased expression of RPRD2 mRNA (PMID 27188386)
- [NOG protein co-treated with Phenylmercuric Acetate co-treated with dorsomorphin co-treated with 4-(5-benzo(1,3)dioxol-5-yl-4-pyridin-2-yl-1H-imidazol-2-yl)benzamide] results in decreased expression of RPS15A mRNA (PMID 27188386)
- [NOG protein co-treated with Phenylmercuric Acetate co-treated with dorsomorphin co-treated with 4-(5-benzo(1,3)dioxol-5-yl-4-pyridin-2-yl-1H-imidazol-2-yl)benzamide] results in decreased expression of RRAGD mRNA (PMID 27188386)
- [NOG protein co-treated with Phenylmercuric Acetate co-treated with dorsomorphin co-treated with 4-(5-benzo(1,3)dioxol-5-yl-4-pyridin-2-yl-1H-imidazol-2-yl)benzamide] results in decreased expression of RRM1 mRNA (PMID 27188386)
- [NOG protein co-treated with Phenylmercuric Acetate co-treated with dorsomorphin co-treated with 4-(5-benzo(1,3)dioxol-5-yl-4-pyridin-2-yl-1H-imidazol-2-yl)benzamide] results in decreased expression of RSBN1 mRNA (PMID 27188386)
- [NOG protein co-treated with Phenylmercuric Acetate co-treated with dorsomorphin co-treated with 4-(5-benzo(1,3)dioxol-5-yl-4-pyridin-2-yl-1H-imidazol-2-yl)benzamide] results in decreased expression of RSF1 mRNA (PMID 27188386)
- [NOG protein co-treated with Phenylmercuric Acetate co-treated with dorsomorphin co-treated with 4-(5-benzo(1,3)dioxol-5-yl-4-pyridin-2-yl-1H-imidazol-2-yl)benzamide] results in decreased expression of RSKR mRNA (PMID 27188386)
- [NOG protein co-treated with Phenylmercuric Acetate co-treated with dorsomorphin co-treated with 4-(5-benzo(1,3)dioxol-5-yl-4-pyridin-2-yl-1H-imidazol-2-yl)benzamide] results in decreased expression of RSPH9 mRNA (PMID 27188386)
- [NOG protein co-treated with Phenylmercuric Acetate co-treated with dorsomorphin co-treated with 4-(5-benzo(1,3)dioxol-5-yl-4-pyridin-2-yl-1H-imidazol-2-yl)benzamide] results in decreased expression of RSPO2 mRNA (PMID 27188386)
- [NOG protein co-treated with Phenylmercuric Acetate co-treated with dorsomorphin co-treated with 4-(5-benzo(1,3)dioxol-5-yl-4-pyridin-2-yl-1H-imidazol-2-yl)benzamide] results in decreased expression of RTN1 mRNA (PMID 27188386)
- [NOG protein co-treated with Phenylmercuric Acetate co-treated with dorsomorphin co-treated with 4-(5-benzo(1,3)dioxol-5-yl-4-pyridin-2-yl-1H-imidazol-2-yl)benzamide] results in decreased expression of RTN4IP1 mRNA (PMID 27188386)
- [NOG protein co-treated with Phenylmercuric Acetate co-treated with dorsomorphin co-treated with 4-(5-benzo(1,3)dioxol-5-yl-4-pyridin-2-yl-1H-imidazol-2-yl)benzamide] results in decreased expression of RTN4R mRNA (PMID 27188386)
- [NOG protein co-treated with Phenylmercuric Acetate co-treated with dorsomorphin co-treated with 4-(5-benzo(1,3)dioxol-5-yl-4-pyridin-2-yl-1H-imidazol-2-yl)benzamide] results in decreased expression of RUFY2 mRNA (PMID 27188386)
- [NOG protein co-treated with Phenylmercuric Acetate co-treated with dorsomorphin co-treated with 4-(5-benzo(1,3)dioxol-5-yl-4-pyridin-2-yl-1H-imidazol-2-yl)benzamide] results in decreased expression of RWDD2A mRNA (PMID 27188386)
- [NOG protein co-treated with Phenylmercuric Acetate co-treated with dorsomorphin co-treated with 4-(5-benzo(1,3)dioxol-5-yl-4-pyridin-2-yl-1H-imidazol-2-yl)benzamide] results in decreased expression of RYR3 mRNA (PMID 27188386)
- [NOG protein co-treated with Phenylmercuric Acetate co-treated with dorsomorphin co-treated with 4-(5-benzo(1,3)dioxol-5-yl-4-pyridin-2-yl-1H-imidazol-2-yl)benzamide] results in decreased expression of S100PBP mRNA (PMID 27188386)
- [NOG protein co-treated with Phenylmercuric Acetate co-treated with dorsomorphin co-treated with 4-(5-benzo(1,3)dioxol-5-yl-4-pyridin-2-yl-1H-imidazol-2-yl)benzamide] results in decreased expression of SAFB mRNA (PMID 27188386)
- [NOG protein co-treated with Phenylmercuric Acetate co-treated with dorsomorphin co-treated with 4-(5-benzo(1,3)dioxol-5-yl-4-pyridin-2-yl-1H-imidazol-2-yl)benzamide] results in decreased expression of SALL1 mRNA (PMID 27188386)
- [NOG protein co-treated with Phenylmercuric Acetate co-treated with dorsomorphin co-treated with 4-(5-benzo(1,3)dioxol-5-yl-4-pyridin-2-yl-1H-imidazol-2-yl)benzamide] results in decreased expression of SALL2 mRNA (PMID 27188386)
- [NOG protein co-treated with Phenylmercuric Acetate co-treated with dorsomorphin co-treated with 4-(5-benzo(1,3)dioxol-5-yl-4-pyridin-2-yl-1H-imidazol-2-yl)benzamide] results in decreased expression of SALL3 mRNA (PMID 27188386)
- [NOG protein co-treated with Phenylmercuric Acetate co-treated with dorsomorphin co-treated with 4-(5-benzo(1,3)dioxol-5-yl-4-pyridin-2-yl-1H-imidazol-2-yl)benzamide] results in decreased expression of SALL4 mRNA (PMID 27188386)
- [NOG protein co-treated with Phenylmercuric Acetate co-treated with dorsomorphin co-treated with 4-(5-benzo(1,3)dioxol-5-yl-4-pyridin-2-yl-1H-imidazol-2-yl)benzamide] results in decreased expression of SAMD13 mRNA (PMID 27188386)
- [NOG protein co-treated with Phenylmercuric Acetate co-treated with dorsomorphin co-treated with 4-(5-benzo(1,3)dioxol-5-yl-4-pyridin-2-yl-1H-imidazol-2-yl)benzamide] results in decreased expression of SAMD14 mRNA (PMID 27188386)
- [NOG protein co-treated with Phenylmercuric Acetate co-treated with dorsomorphin co-treated with 4-(5-benzo(1,3)dioxol-5-yl-4-pyridin-2-yl-1H-imidazol-2-yl)benzamide] results in decreased expression of SAMHD1 mRNA (PMID 27188386)
- [NOG protein co-treated with Phenylmercuric Acetate co-treated with dorsomorphin co-treated with 4-(5-benzo(1,3)dioxol-5-yl-4-pyridin-2-yl-1H-imidazol-2-yl)benzamide] results in decreased expression of SCAF4 mRNA (PMID 27188386)
- [NOG protein co-treated with Phenylmercuric Acetate co-treated with dorsomorphin co-treated with 4-(5-benzo(1,3)dioxol-5-yl-4-pyridin-2-yl-1H-imidazol-2-yl)benzamide] results in decreased expression of SCAMP1-AS1 mRNA (PMID 27188386)
- [NOG protein co-treated with Phenylmercuric Acetate co-treated with dorsomorphin co-treated with 4-(5-benzo(1,3)dioxol-5-yl-4-pyridin-2-yl-1H-imidazol-2-yl)benzamide] results in decreased expression of SCAMP1 mRNA (PMID 27188386)
- [NOG protein co-treated with Phenylmercuric Acetate co-treated with dorsomorphin co-treated with 4-(5-benzo(1,3)dioxol-5-yl-4-pyridin-2-yl-1H-imidazol-2-yl)benzamide] results in decreased expression of SCARA3 mRNA (PMID 27188386)
- [NOG protein co-treated with Phenylmercuric Acetate co-treated with dorsomorphin co-treated with 4-(5-benzo(1,3)dioxol-5-yl-4-pyridin-2-yl-1H-imidazol-2-yl)benzamide] results in decreased expression of SCN4B mRNA (PMID 27188386)
- [NOG protein co-treated with Phenylmercuric Acetate co-treated with dorsomorphin co-treated with 4-(5-benzo(1,3)dioxol-5-yl-4-pyridin-2-yl-1H-imidazol-2-yl)benzamide] results in decreased expression of SCN7A mRNA (PMID 27188386)
- [NOG protein co-treated with Phenylmercuric Acetate co-treated with dorsomorphin co-treated with 4-(5-benzo(1,3)dioxol-5-yl-4-pyridin-2-yl-1H-imidazol-2-yl)benzamide] results in decreased expression of SCOC-AS1 mRNA (PMID 27188386)
- [NOG protein co-treated with Phenylmercuric Acetate co-treated with dorsomorphin co-treated with 4-(5-benzo(1,3)dioxol-5-yl-4-pyridin-2-yl-1H-imidazol-2-yl)benzamide] results in decreased expression of SCUBE2 mRNA (PMID 27188386)
- [NOG protein co-treated with Phenylmercuric Acetate co-treated with dorsomorphin co-treated with 4-(5-benzo(1,3)dioxol-5-yl-4-pyridin-2-yl-1H-imidazol-2-yl)benzamide] results in decreased expression of SDHAF4 mRNA (PMID 27188386)
- [NOG protein co-treated with Phenylmercuric Acetate co-treated with dorsomorphin co-treated with 4-(5-benzo(1,3)dioxol-5-yl-4-pyridin-2-yl-1H-imidazol-2-yl)benzamide] results in decreased expression of SEC14L5 mRNA (PMID 27188386)
- [NOG protein co-treated with Phenylmercuric Acetate co-treated with dorsomorphin co-treated with 4-(5-benzo(1,3)dioxol-5-yl-4-pyridin-2-yl-1H-imidazol-2-yl)benzamide] results in decreased expression of SEC24B-AS1 mRNA (PMID 27188386)
- [NOG protein co-treated with Phenylmercuric Acetate co-treated with dorsomorphin co-treated with 4-(5-benzo(1,3)dioxol-5-yl-4-pyridin-2-yl-1H-imidazol-2-yl)benzamide] results in decreased expression of SELENBP1 mRNA (PMID 27188386)
- [NOG protein co-treated with Phenylmercuric Acetate co-treated with dorsomorphin co-treated with 4-(5-benzo(1,3)dioxol-5-yl-4-pyridin-2-yl-1H-imidazol-2-yl)benzamide] results in decreased expression of SELENOM mRNA (PMID 27188386)
- [NOG protein co-treated with Phenylmercuric Acetate co-treated with dorsomorphin co-treated with 4-(5-benzo(1,3)dioxol-5-yl-4-pyridin-2-yl-1H-imidazol-2-yl)benzamide] results in decreased expression of SELENOW mRNA (PMID 27188386)
- [NOG protein co-treated with Phenylmercuric Acetate co-treated with dorsomorphin co-treated with 4-(5-benzo(1,3)dioxol-5-yl-4-pyridin-2-yl-1H-imidazol-2-yl)benzamide] results in decreased expression of SEMA3G mRNA (PMID 27188386)
- [NOG protein co-treated with Phenylmercuric Acetate co-treated with dorsomorphin co-treated with 4-(5-benzo(1,3)dioxol-5-yl-4-pyridin-2-yl-1H-imidazol-2-yl)benzamide] results in decreased expression of SEMA4C mRNA (PMID 27188386)
- [NOG protein co-treated with Phenylmercuric Acetate co-treated with dorsomorphin co-treated with 4-(5-benzo(1,3)dioxol-5-yl-4-pyridin-2-yl-1H-imidazol-2-yl)benzamide] results in decreased expression of SEMA4D mRNA (PMID 27188386)
- [NOG protein co-treated with Phenylmercuric Acetate co-treated with dorsomorphin co-treated with 4-(5-benzo(1,3)dioxol-5-yl-4-pyridin-2-yl-1H-imidazol-2-yl)benzamide] results in decreased expression of SEMA5B mRNA (PMID 27188386)
- [NOG protein co-treated with Phenylmercuric Acetate co-treated with dorsomorphin co-treated with 4-(5-benzo(1,3)dioxol-5-yl-4-pyridin-2-yl-1H-imidazol-2-yl)benzamide] results in decreased expression of SEMA6B mRNA (PMID 27188386)
- [NOG protein co-treated with Phenylmercuric Acetate co-treated with dorsomorphin co-treated with 4-(5-benzo(1,3)dioxol-5-yl-4-pyridin-2-yl-1H-imidazol-2-yl)benzamide] results in decreased expression of SENP6 mRNA (PMID 27188386)
- [NOG protein co-treated with Phenylmercuric Acetate co-treated with dorsomorphin co-treated with 4-(5-benzo(1,3)dioxol-5-yl-4-pyridin-2-yl-1H-imidazol-2-yl)benzamide] results in decreased expression of SEPTIN4 mRNA (PMID 27188386)
- [NOG protein co-treated with Phenylmercuric Acetate co-treated with dorsomorphin co-treated with 4-(5-benzo(1,3)dioxol-5-yl-4-pyridin-2-yl-1H-imidazol-2-yl)benzamide] results in decreased expression of SEPTIN6 mRNA (PMID 27188386)
- [NOG protein co-treated with Phenylmercuric Acetate co-treated with dorsomorphin co-treated with 4-(5-benzo(1,3)dioxol-5-yl-4-pyridin-2-yl-1H-imidazol-2-yl)benzamide] results in decreased expression of SERAC1 mRNA (PMID 27188386)
- [NOG protein co-treated with Phenylmercuric Acetate co-treated with dorsomorphin co-treated with 4-(5-benzo(1,3)dioxol-5-yl-4-pyridin-2-yl-1H-imidazol-2-yl)benzamide] results in decreased expression of SERPINB1 mRNA (PMID 27188386)
- [NOG protein co-treated with Phenylmercuric Acetate co-treated with dorsomorphin co-treated with 4-(5-benzo(1,3)dioxol-5-yl-4-pyridin-2-yl-1H-imidazol-2-yl)benzamide] results in decreased expression of SERPING1 mRNA (PMID 27188386)
- [NOG protein co-treated with Phenylmercuric Acetate co-treated with dorsomorphin co-treated with 4-(5-benzo(1,3)dioxol-5-yl-4-pyridin-2-yl-1H-imidazol-2-yl)benzamide] results in decreased expression of SEZ6L2 mRNA (PMID 27188386)
- [NOG protein co-treated with Phenylmercuric Acetate co-treated with dorsomorphin co-treated with 4-(5-benzo(1,3)dioxol-5-yl-4-pyridin-2-yl-1H-imidazol-2-yl)benzamide] results in decreased expression of SEZ6L mRNA (PMID 27188386)
- [NOG protein co-treated with Phenylmercuric Acetate co-treated with dorsomorphin co-treated with 4-(5-benzo(1,3)dioxol-5-yl-4-pyridin-2-yl-1H-imidazol-2-yl)benzamide] results in decreased expression of SEZ6 mRNA (PMID 27188386)
- [NOG protein co-treated with Phenylmercuric Acetate co-treated with dorsomorphin co-treated with 4-(5-benzo(1,3)dioxol-5-yl-4-pyridin-2-yl-1H-imidazol-2-yl)benzamide] results in decreased expression of SFI1 mRNA (PMID 27188386)
- [NOG protein co-treated with Phenylmercuric Acetate co-treated with dorsomorphin co-treated with 4-(5-benzo(1,3)dioxol-5-yl-4-pyridin-2-yl-1H-imidazol-2-yl)benzamide] results in decreased expression of SFMBT1 mRNA (PMID 27188386)
- [NOG protein co-treated with Phenylmercuric Acetate co-treated with dorsomorphin co-treated with 4-(5-benzo(1,3)dioxol-5-yl-4-pyridin-2-yl-1H-imidazol-2-yl)benzamide] results in decreased expression of SFRP1 mRNA (PMID 27188386)
- [NOG protein co-treated with Phenylmercuric Acetate co-treated with dorsomorphin co-treated with 4-(5-benzo(1,3)dioxol-5-yl-4-pyridin-2-yl-1H-imidazol-2-yl)benzamide] results in decreased expression of SFRP2 mRNA (PMID 27188386)
- [NOG protein co-treated with Phenylmercuric Acetate co-treated with dorsomorphin co-treated with 4-(5-benzo(1,3)dioxol-5-yl-4-pyridin-2-yl-1H-imidazol-2-yl)benzamide] results in decreased expression of SGCB mRNA (PMID 27188386)
- [NOG protein co-treated with Phenylmercuric Acetate co-treated with dorsomorphin co-treated with 4-(5-benzo(1,3)dioxol-5-yl-4-pyridin-2-yl-1H-imidazol-2-yl)benzamide] results in decreased expression of SGO1 mRNA (PMID 27188386)
- [NOG protein co-treated with Phenylmercuric Acetate co-treated with dorsomorphin co-treated with 4-(5-benzo(1,3)dioxol-5-yl-4-pyridin-2-yl-1H-imidazol-2-yl)benzamide] results in decreased expression of SGSM3 mRNA (PMID 27188386)
- [NOG protein co-treated with Phenylmercuric Acetate co-treated with dorsomorphin co-treated with 4-(5-benzo(1,3)dioxol-5-yl-4-pyridin-2-yl-1H-imidazol-2-yl)benzamide] results in decreased expression of SH2D5 mRNA (PMID 27188386)
- [NOG protein co-treated with Phenylmercuric Acetate co-treated with dorsomorphin co-treated with 4-(5-benzo(1,3)dioxol-5-yl-4-pyridin-2-yl-1H-imidazol-2-yl)benzamide] results in decreased expression of SH3GL2 mRNA (PMID 27188386)
- [NOG protein co-treated with Phenylmercuric Acetate co-treated with dorsomorphin co-treated with 4-(5-benzo(1,3)dioxol-5-yl-4-pyridin-2-yl-1H-imidazol-2-yl)benzamide] results in decreased expression of SHANK3 mRNA (PMID 27188386)
- [NOG protein co-treated with Phenylmercuric Acetate co-treated with dorsomorphin co-treated with 4-(5-benzo(1,3)dioxol-5-yl-4-pyridin-2-yl-1H-imidazol-2-yl)benzamide] results in decreased expression of SHISA2 mRNA (PMID 27188386)
- [NOG protein co-treated with Phenylmercuric Acetate co-treated with dorsomorphin co-treated with 4-(5-benzo(1,3)dioxol-5-yl-4-pyridin-2-yl-1H-imidazol-2-yl)benzamide] results in decreased expression of SHISA6 mRNA (PMID 27188386)
- [NOG protein co-treated with Phenylmercuric Acetate co-treated with dorsomorphin co-treated with 4-(5-benzo(1,3)dioxol-5-yl-4-pyridin-2-yl-1H-imidazol-2-yl)benzamide] results in decreased expression of SHISAL1 mRNA (PMID 27188386)
- [NOG protein co-treated with Phenylmercuric Acetate co-treated with dorsomorphin co-treated with 4-(5-benzo(1,3)dioxol-5-yl-4-pyridin-2-yl-1H-imidazol-2-yl)benzamide] results in decreased expression of SIN3A mRNA (PMID 27188386)
- [NOG protein co-treated with Phenylmercuric Acetate co-treated with dorsomorphin co-treated with 4-(5-benzo(1,3)dioxol-5-yl-4-pyridin-2-yl-1H-imidazol-2-yl)benzamide] results in decreased expression of SINHCAF mRNA (PMID 27188386)
- [NOG protein co-treated with Phenylmercuric Acetate co-treated with dorsomorphin co-treated with 4-(5-benzo(1,3)dioxol-5-yl-4-pyridin-2-yl-1H-imidazol-2-yl)benzamide] results in decreased expression of SIX3-AS1 mRNA (PMID 27188386)
- [NOG protein co-treated with Phenylmercuric Acetate co-treated with dorsomorphin co-treated with 4-(5-benzo(1,3)dioxol-5-yl-4-pyridin-2-yl-1H-imidazol-2-yl)benzamide] results in decreased expression of SIX3 mRNA (PMID 27188386)
- [NOG protein co-treated with Phenylmercuric Acetate co-treated with dorsomorphin co-treated with 4-(5-benzo(1,3)dioxol-5-yl-4-pyridin-2-yl-1H-imidazol-2-yl)benzamide] results in decreased expression of SIX5 mRNA (PMID 27188386)
- [NOG protein co-treated with Phenylmercuric Acetate co-treated with dorsomorphin co-treated with 4-(5-benzo(1,3)dioxol-5-yl-4-pyridin-2-yl-1H-imidazol-2-yl)benzamide] results in decreased expression of SKIDA1 mRNA (PMID 27188386)
- [NOG protein co-treated with Phenylmercuric Acetate co-treated with dorsomorphin co-treated with 4-(5-benzo(1,3)dioxol-5-yl-4-pyridin-2-yl-1H-imidazol-2-yl)benzamide] results in decreased expression of SKP2 mRNA (PMID 27188386)
- [NOG protein co-treated with Phenylmercuric Acetate co-treated with dorsomorphin co-treated with 4-(5-benzo(1,3)dioxol-5-yl-4-pyridin-2-yl-1H-imidazol-2-yl)benzamide] results in decreased expression of SLAIN1 mRNA (PMID 27188386)
- [NOG protein co-treated with Phenylmercuric Acetate co-treated with dorsomorphin co-treated with 4-(5-benzo(1,3)dioxol-5-yl-4-pyridin-2-yl-1H-imidazol-2-yl)benzamide] results in decreased expression of SLAIN2 mRNA (PMID 27188386)
- [NOG protein co-treated with Phenylmercuric Acetate co-treated with dorsomorphin co-treated with 4-(5-benzo(1,3)dioxol-5-yl-4-pyridin-2-yl-1H-imidazol-2-yl)benzamide] results in decreased expression of SLC16A2 mRNA (PMID 27188386)
- [NOG protein co-treated with Phenylmercuric Acetate co-treated with dorsomorphin co-treated with 4-(5-benzo(1,3)dioxol-5-yl-4-pyridin-2-yl-1H-imidazol-2-yl)benzamide] results in decreased expression of SLC16A5 mRNA (PMID 27188386)
- [NOG protein co-treated with Phenylmercuric Acetate co-treated with dorsomorphin co-treated with 4-(5-benzo(1,3)dioxol-5-yl-4-pyridin-2-yl-1H-imidazol-2-yl)benzamide] results in decreased expression of SLC16A9 mRNA (PMID 27188386)
- [NOG protein co-treated with Phenylmercuric Acetate co-treated with dorsomorphin co-treated with 4-(5-benzo(1,3)dioxol-5-yl-4-pyridin-2-yl-1H-imidazol-2-yl)benzamide] results in decreased expression of SLC18A2 mRNA (PMID 27188386)
- [NOG protein co-treated with Phenylmercuric Acetate co-treated with dorsomorphin co-treated with 4-(5-benzo(1,3)dioxol-5-yl-4-pyridin-2-yl-1H-imidazol-2-yl)benzamide] results in decreased expression of SLC1A2 mRNA (PMID 27188386)
- [NOG protein co-treated with Phenylmercuric Acetate co-treated with dorsomorphin co-treated with 4-(5-benzo(1,3)dioxol-5-yl-4-pyridin-2-yl-1H-imidazol-2-yl)benzamide] results in decreased expression of SLC1A6 mRNA (PMID 27188386)
- [NOG protein co-treated with Phenylmercuric Acetate co-treated with dorsomorphin co-treated with 4-(5-benzo(1,3)dioxol-5-yl-4-pyridin-2-yl-1H-imidazol-2-yl)benzamide] results in decreased expression of SLC25A21-AS1 mRNA (PMID 27188386)
- [NOG protein co-treated with Phenylmercuric Acetate co-treated with dorsomorphin co-treated with 4-(5-benzo(1,3)dioxol-5-yl-4-pyridin-2-yl-1H-imidazol-2-yl)benzamide] results in decreased expression of SLC25A27 mRNA (PMID 27188386)
- [NOG protein co-treated with Phenylmercuric Acetate co-treated with dorsomorphin co-treated with 4-(5-benzo(1,3)dioxol-5-yl-4-pyridin-2-yl-1H-imidazol-2-yl)benzamide] results in decreased expression of SLC25A53 mRNA (PMID 27188386)
- [NOG protein co-treated with Phenylmercuric Acetate co-treated with dorsomorphin co-treated with 4-(5-benzo(1,3)dioxol-5-yl-4-pyridin-2-yl-1H-imidazol-2-yl)benzamide] results in decreased expression of SLC32A1 mRNA (PMID 27188386)
- [NOG protein co-treated with Phenylmercuric Acetate co-treated with dorsomorphin co-treated with 4-(5-benzo(1,3)dioxol-5-yl-4-pyridin-2-yl-1H-imidazol-2-yl)benzamide] results in decreased expression of SLC35D4 mRNA (PMID 27188386)
- [NOG protein co-treated with Phenylmercuric Acetate co-treated with dorsomorphin co-treated with 4-(5-benzo(1,3)dioxol-5-yl-4-pyridin-2-yl-1H-imidazol-2-yl)benzamide] results in decreased expression of SLC35E2A mRNA (PMID 27188386)
- [NOG protein co-treated with Phenylmercuric Acetate co-treated with dorsomorphin co-treated with 4-(5-benzo(1,3)dioxol-5-yl-4-pyridin-2-yl-1H-imidazol-2-yl)benzamide] results in decreased expression of SLC35F3 mRNA (PMID 27188386)
- [NOG protein co-treated with Phenylmercuric Acetate co-treated with dorsomorphin co-treated with 4-(5-benzo(1,3)dioxol-5-yl-4-pyridin-2-yl-1H-imidazol-2-yl)benzamide] results in decreased expression of SLC35G1 mRNA (PMID 27188386)
- [NOG protein co-treated with Phenylmercuric Acetate co-treated with dorsomorphin co-treated with 4-(5-benzo(1,3)dioxol-5-yl-4-pyridin-2-yl-1H-imidazol-2-yl)benzamide] results in decreased expression of SLC39A10 mRNA (PMID 27188386)
- [NOG protein co-treated with Phenylmercuric Acetate co-treated with dorsomorphin co-treated with 4-(5-benzo(1,3)dioxol-5-yl-4-pyridin-2-yl-1H-imidazol-2-yl)benzamide] results in decreased expression of SLC3A1 mRNA (PMID 27188386)
- [NOG protein co-treated with Phenylmercuric Acetate co-treated with dorsomorphin co-treated with 4-(5-benzo(1,3)dioxol-5-yl-4-pyridin-2-yl-1H-imidazol-2-yl)benzamide] results in decreased expression of SLC4A11 mRNA (PMID 27188386)
- [NOG protein co-treated with Phenylmercuric Acetate co-treated with dorsomorphin co-treated with 4-(5-benzo(1,3)dioxol-5-yl-4-pyridin-2-yl-1H-imidazol-2-yl)benzamide] results in decreased expression of SLC4A8 mRNA (PMID 27188386)
- [NOG protein co-treated with Phenylmercuric Acetate co-treated with dorsomorphin co-treated with 4-(5-benzo(1,3)dioxol-5-yl-4-pyridin-2-yl-1H-imidazol-2-yl)benzamide] results in decreased expression of SLC6A11 mRNA (PMID 27188386)
- [NOG protein co-treated with Phenylmercuric Acetate co-treated with dorsomorphin co-treated with 4-(5-benzo(1,3)dioxol-5-yl-4-pyridin-2-yl-1H-imidazol-2-yl)benzamide] results in decreased expression of SLC6A15 mRNA (PMID 27188386)
- [NOG protein co-treated with Phenylmercuric Acetate co-treated with dorsomorphin co-treated with 4-(5-benzo(1,3)dioxol-5-yl-4-pyridin-2-yl-1H-imidazol-2-yl)benzamide] results in decreased expression of SLC6A8 mRNA (PMID 27188386)
- [NOG protein co-treated with Phenylmercuric Acetate co-treated with dorsomorphin co-treated with 4-(5-benzo(1,3)dioxol-5-yl-4-pyridin-2-yl-1H-imidazol-2-yl)benzamide] results in decreased expression of SLC7A3 mRNA (PMID 27188386)
- [NOG protein co-treated with Phenylmercuric Acetate co-treated with dorsomorphin co-treated with 4-(5-benzo(1,3)dioxol-5-yl-4-pyridin-2-yl-1H-imidazol-2-yl)benzamide] results in decreased expression of SLC8A2 mRNA (PMID 27188386)
- [NOG protein co-treated with Phenylmercuric Acetate co-treated with dorsomorphin co-treated with 4-(5-benzo(1,3)dioxol-5-yl-4-pyridin-2-yl-1H-imidazol-2-yl)benzamide] results in decreased expression of SLC9A3-OT1 mRNA (PMID 27188386)
- [NOG protein co-treated with Phenylmercuric Acetate co-treated with dorsomorphin co-treated with 4-(5-benzo(1,3)dioxol-5-yl-4-pyridin-2-yl-1H-imidazol-2-yl)benzamide] results in decreased expression of SLC9B2 mRNA (PMID 27188386)
- [NOG protein co-treated with Phenylmercuric Acetate co-treated with dorsomorphin co-treated with 4-(5-benzo(1,3)dioxol-5-yl-4-pyridin-2-yl-1H-imidazol-2-yl)benzamide] results in decreased expression of SLCO1A2 mRNA (PMID 27188386)
- [NOG protein co-treated with Phenylmercuric Acetate co-treated with dorsomorphin co-treated with 4-(5-benzo(1,3)dioxol-5-yl-4-pyridin-2-yl-1H-imidazol-2-yl)benzamide] results in decreased expression of SLF1 mRNA (PMID 27188386)
- [NOG protein co-treated with Phenylmercuric Acetate co-treated with dorsomorphin co-treated with 4-(5-benzo(1,3)dioxol-5-yl-4-pyridin-2-yl-1H-imidazol-2-yl)benzamide] results in decreased expression of SLITRK1 mRNA (PMID 27188386)
